# Flurogestone acetate
KEGG compound C15432
Also called: 9alpha-Fluoro-11-hydroxy,17alpha-acetoxyprogesterone; 9-Fluoro-11beta,17-dihydroxypregn-4-ene-3,20-dione 17-acetate

[Properties]
  Formula: C23H31FO5
  Exact mass: 406.2156
  Mol weight: 406.49

[Comment]
  Same as: D04235

[Cross-references]
  CAS: 2529-45-5
  PubChem: 17396429
  ChEBI: 79932
  NIKKAJI: J7.601E
